Critical Role of Oxidative Stress in Sarcopenic Obesity
The Critical Role of Oxidative Stress in Sarcopenic Obesity. Andrea Gonzalez, et al. Oxid Med Cell Longev. 2021;2021:4493817. PMC8526202, F2

Oxidative stress in sarcopenic obesity. In older people, oxidative stress (Os) favors sarcopenia and obesity through mitochondrial dysfunction, endoplasmic reticulum (ER) stress, and imbalance in muscle mass control. Mitochondrial dysfunction in sarcopenia is induced by Os due to mitochondrial DNA damage and impaired mechanisms for repairing DNA ability, impaired capacity to remove dysfunctional mitochondria, decreased mitochondrial quantity and quality, and impaired capacity to generate ATP to activate the apoptotic pathways. ER stress and Os are caused by an increase in adipose tissue, chronic inflammation, and insulin resistance, all of which are characteristics of obesity and aging. ER stress induces Os, favoring unfolded protein response (UPR) overactivation, imbalance in calcium homeostasis, increased protein aggregation, and decreased protein synthesis. Imbalance in muscle mass control occurs because Os increases the catabolic activity and decreases the anabolic pathway in muscle mass control. Os reduces protein synthesis due to the reduced activity in phosphatidylinositol 3-kinase (PI3K)/serine-threonine kinase (Akt)/mammalian target of rapamycin (mTOR). Os increases the activity of the ubiquitin-proteasome system (UPS) and activates muscle proteases such as caspases and calpains. Finally, due to Os, satellite cells' quantity and regenerative function decline with age and obesity. Mitochondrial dysfunction, ER stress, and imbalance in the muscle mass control pathways induce lipotoxicity (Lptx), chronic inflammation, IR, and loss of muscle mass, affecting physical function and independence in sarcopenic obesity. Abbreviations: Os: oxidative stress; ER: endoplasmic reticulum; UPR: unfolded protein response; PI3K: phosphatidylinositol 3-kinase; Akt: serine-threonine kinase; mTOR: mammalian target of rapamycin; UPS: ubiquitin-proteasome system (UPS); Lptx: lipotoxicity.
